MNXR174346: neuraminidase

Reaction: N-acetylneuraminate (MNXM1106046) + Oligosaccharides (MNXM727758) = a sialyloligosaccharide (MNXM21746) + H2O (WATER)
Not balanced or not checked.
Compounds:
- N-acetylneuraminate (MNXM1106046; chebi:35418), C11H18NO9, charge -1, SMILES CC(=O)N[C@H]1[C@H]([C@H](O)[C@H](O)CO)OC(O)(C(=O)[O-])C[C@@H]1O
- Oligosaccharides (MNXM727758; seedM:cpd27724)
- a sialyloligosaccharide (MNXM21746; metacycM:Sialyloligosaccharides), C11H17NO9*, charge -1, SMILES [*]OC1(C(=O)[O-])C[C@H](O)[C@@H](NC(C)=O)[C@H]([C@H](O)[C@H](O)CO)O1
- H2O (WATER; mnx:WATER), H2O, charge 0, SMILES [H]O[H]
EC numbers: 3.2.1.18 (exo-alpha-sialidase)

The same reaction in each source database:
- ModelSEED rxn17946 (neuraminidase; 3.2.1.18-RXN.c; acetylneuraminidase; acetylneuraminyl hydrolase; alpha-neuraminidase; exo-alpha-sialidase; sialidase): H2O + Sialyloligosaccharides = Neu5Ac + Oligosaccharides
